Tricarboxylic acid cycle in Psychrobacter cryohalolentis (strain ATCC BAA-1226 / DSM 17306 / VKM B-2378 / K5)

Class: Carbohydrate metabolism

Sub-pathway: succinate from succinyl-CoA (ligase route)
Step 1 of 1: Succinate--CoA ligase [ADP-forming] subunit beta, gene sucC (Pcryo_0114), UniProt Q1QEK5, EC 6.2.1.5
  succinyl-CoA + ADP + phosphate => succinate + ATP + CoA [RHEA:17661]
  succinyl-CoA + GDP + phosphate => GTP + succinate + CoA [RHEA:22120]
  Cofactors: Mg(2+)
  Function: Succinyl-CoA synthetase functions in the citric acid cycle (TCA), coupling the hydrolysis of succinyl-CoA to the synthesis of either ATP or GTP and thus represents the only step of substrate-level phosphorylation in the TCA. The beta subunit provides nucleotide specificity of the enzyme and binds the substrate succinate, while the binding sites for coenzyme A and phosphate are found in the alpha subunit.
  Evidence for the pathway: by sequence model
